# Purine regulon

Organism: Geobacillus kaustophilus HTA426
Source: RegPrecise 3
Regulator type: RNA regulatory element
Size: 14 genes in 3 operons
Method: comparative genomics reconstruction; positions are relative to the first gene's start codon

Regulated operons:
Operon pbuG
  Element: TGAATATTGTTGAAT... at -201 (score 90.4)
  pbuG (GK0255): Hypoxanthine/guanine permease PbuG
Operon purE-purK-purB-purC-purS-purQ-purL-purF-purM-purN-purH-purD
  Element: TAGTGTATGAGAAGA... at -211 (score 96.2)
  purE (GK0257): Phosphoribosylaminoimidazole carboxylase catalytic subunit (EC 4.1.1.21)
  purK (GK0258): Phosphoribosylaminoimidazole carboxylase ATPase subunit (EC 4.1.1.21)
  purB (GK0259): Adenylosuccinate lyase (EC 4.3.2.2)
  purC (GK0260): Phosphoribosylaminoimidazole-succinocarboxamide synthase (EC 6.3.2.6)
  purS (GK0261): Phosphoribosylformylglycinamidine synthase, PurS subunit (EC 6.3.5.3)
  purQ (GK0262): Phosphoribosylformylglycinamidine synthase, glutamine amidotransferase subunit (EC 6.3.5.3)
  purL (GK0263): Phosphoribosylformylglycinamidine synthase, synthetase subunit (EC 6.3.5.3)
  purF (GK0264): Amidophosphoribosyltransferase (EC 2.4.2.14)
  purM (GK0265): Phosphoribosylformylglycinamidine cyclo-ligase (EC 6.3.3.1)
  purN (GK0266): Phosphoribosylglycinamide formyltransferase (EC 2.1.2.2)
  purH (GK0267): IMP cyclohydrolase (EC 3.5.4.10) / Phosphoribosylaminoimidazolecarboxamide formyltransferase (EC 2.1.2.3)
  purD (GK0268): Phosphoribosylamine--glycine ligase (EC 6.3.4.13)
Operon guaA
  Element: ACGGATAGACGAAAG... at -162 (score 88.3)
  guaA (GK0254): GMP synthase [glutamine-hydrolyzing] (EC 6.3.5.2)

Biological process: Purine metabolism
Effector: Adenine; Guanine
Regulator family: RF00167
Regulog: Purine - Bacillales
